Candidate Homo sapiens genes, from OCR of the figure and alias matching: JUND, JUNB, RPS25, SP1
Candidate Mus musculus genes, from OCR of the figure and alias matching: Jund, Junb, Rps25, Sp1

Caption: Differential effects of HBZ on the Jun family proteins. HBZ specifically interacted with all three members of the Jun Family (JunB, c-Jun, and JunD), but it regulates differently the transcriptional properties of the Jun family. HBZ dramatically suppressed c-Jun- and JunB-induced transcriptional activation from the AP-1 element by sequestering c-Jun and JunB into HBZ-NB and by decreasing the steady-state level of c-Jun and the stability of c-Jun protein in cells through a proteasome-dependent pathway. It is particularly interesting to note that HBZ has a different and opposite action on JunD expression. HBZ can stimulate the transcription of JunD and by nuclear retention of RPS25, HBZ allows the expression of an alternative isoform of JunD called ΔJunD. Furthermore, HBZ cooperates with JunD and sp1 to enhance transcription of the 3′-LTR and also the human telomerase reverse transcriptase gene (hTERT).
Paper: Hijacking of the AP-1 Signaling Pathway during Development of ATL. Hélène Gazon, et al. Front Microbiol. 2017;8:2686. PMC5775265, F4
Pathway figure: Differential effects of HBZ on the Jun family proteins
